peptidyl-tRNA hydrolase PTRHD1
KEGG ortholog K05969
Symbol: PTRHD1
EC: 3.1.1.29

## Diseases
* Neurodevelopmental disorder with movement abnormalities or hypotonia (H02397)

## Functional classification
* KEGG Orthology (KO) > Brite Hierarchies > Protein families: genetic information processing > Ribosome biogenesis
* Enzymes > 3. Hydrolases > 3.1  Acting on ester bonds > 3.1.1  Carboxylic-ester hydrolases > 3.1.1.29  peptidyl-tRNA hydrolase
* Ribosome biogenesis > Eukaryotic type > Pre-60S particles > Ribosome quality control proteins

## Genes in model organisms
* Homo sapiens (human): PTRHD1
* Mus musculus (house mouse): Ptrhd1
* Drosophila melanogaster (fruit fly): CG14903
* Caenorhabditis elegans (nematode): Y94H6A.12
* Arabidopsis thaliana (thale cress): AT5G10700
* Rattus norvegicus (rat): Ptrhd1
* Danio rerio (zebrafish): ptrhd1
* Oryza sativa japonica (Japanese rice): 4336910

## Cross-references
* COG: COG1990
* GO: 0004045

## References
* Khodadadi H et al. PTRHD1 (C2orf79) mutations lead to autosomal-recessive intellectual disability and parkinsonism. Mov Disord 32:287-291 (2017) PMID:27753167
